Organism: Homo sapiens
Source: CollecTRI2 (part 2 of 3)
Regulator class: candidate transcription cofactor
Content: signed links from curated resources and from text mining of abstracts (ExTRI2); counts in brackets are statements of an increase or a decrease

Activated targets, continued:
- GJA3: ExTRI2; PMID 19385061
- TNRC6A: ExTRI2; PMID 25568082
- FLT4: ExTRI2 (4 up, 0 down); PMID 32835451, 16959214, 31354297
- CTSL (cathepsin L): ExTRI2; PMID 34393767
- TNNT2: ExTRI2; PMID 19801490
- PCSK5: ExTRI2; PMID 11882580
- CD14: ExTRI2; PMID 31563324
- SYP: ExTRI2 (3 up, 2 down); PMID 28372486, 31865521, 33935683, 28158955, 23833204
- RAB4A (RAB4A, member RAS oncogene family): ExTRI2 (6 up, 0 down); PMID 19550330, 19201859, 20001421
- MMP1: ExTRI2 (7 up, 2 down); PMID 35095838, 32386023, 24821673, 31166625, 34439500, 21742783, 29463039
- IL22: ExTRI2 (3 up, 0 down); PMID 27067005, 32901017, 26378072
- CD27: ExTRI2; PMID 35412588
- ADAM12: ExTRI2 (3 up, 0 down); PMID 16139919, 21986939
- CCL20: ExTRI2; PMID 29432814
- CHEK1: ExTRI2 (3 up, 0 down); PMID 28484242, 25460505
- IL21: ExTRI2; PMID 30568034
- CCL7: ExTRI2; PMID 32722876
- PIK3AP1: ExTRI2; PMID 28924214
- EBP: ExTRI2; PMID 28487965
- PIK3CA: ExTRI2; PMID 26227219, 29137436, 31522336, 30468243, 28215400, 31816384
- F3 (coagulation factor III, tissue factor): ExTRI2 (4 up, 1 down); PMID 28734155, 32923403, 24043133, 19914247
- DDR2: ExTRI2 (3 up, 0 down); PMID 34065317
- HES5: ExTRI2; PMID 19097998
- LPL: ExTRI2 (2 up, 0 down); PMID 22467681
- PIEZO1: ExTRI2 (2 up, 0 down); PMID 38134572
- MYCN: ExTRI2 (3 up, 0 down); PMID 18026138, 27935099, 19528451, 29581860, 27438153
- PIK3R3: ExTRI2; PMID 35852858, 30664174
- LEP: ExTRI2 (7 up, 0 down); PMID 21304902, 12388166, 17184148, 23963458, 19318513, 29352962, 17085442, 33987266
- CRTC1: ExTRI2; PMID 29997249
- DLG4: ExTRI2 (9 up, 2 down); PMID 29085600, 34601865, 36868861, 18057005, 23948070, 22025701, 27211904, 31468620 and 7 more
- UBASH3B: ExTRI2 (5 up, 1 down); PMID 18570873, 10567431, 21931802, 21897118, 20335217, 16717100, 15388791, 15927518 and 2 more
- CCN2 (cellular communication network factor 2): ExTRI2 (7 up, 4 down); PMID 26371948, 12819040, 27221338, 16705627, 26192087, 28183733, 28250241, 29905853 and 3 more
- FBXO5 (F-box protein 5): ExTRI2; PMID 25739982
- UHRF1: ExTRI2 (3 up, 0 down); PMID 26239364, 34188537
- TLR2: ExTRI2; PMID 32605996
- TNFRSF6B: ExTRI2; PMID 34213565
- CRYAB: ExTRI2 (2 up, 0 down); PMID 34101831, 26010766
- PLIN2: ExTRI2 (3 up, 1 down); PMID 22426621, 29538677, 23827786, 18039669
- ALB: ExTRI2 (4 up, 0 down); PMID 12646166, 16169275
- TRPC6: ExTRI2; PMID 25393730, 32686475
- CD276 (CD276 molecule): ExTRI2 (3 up, 0 down); PMID 36996321, 26149216
- ABCC4: ExTRI2 (2 up, 0 down); PMID 32738450
- RHOB (ras homolog family member B): ExTRI2; PMID 38123008
- CD86: ExTRI2 (3 up, 0 down); PMID 26053099, 22246628, 27659428
- CCNA2: ExTRI2 (3 up, 0 down); PMID 34789562, 37775560, 17128276
- MIR223: ExTRI2 (2 up, 0 down); PMID 26552919, 31210320
- MYOG (myogenin): ExTRI2 (7 up, 0 down); PMID 17549403, 11861503, 16043480, 31072927, 25998386, 38223826, 24963862
- GADD45B: ExTRI2 (2 up, 0 down); PMID 21286247
- HOXD9: ExTRI2; PMID 36262353
- ZAP70: ExTRI2; PMID 19050243
- VIP: ExTRI2 (5 up, 0 down); PMID 31748639, 23972597, 22895780, 29997506, 29555746
- CSF3: ExTRI2; PMID 27183469, 21114628
- PRNP: ExTRI2; PMID 36672156
- ACACA: ExTRI2 (4 up, 1 down); PMID 17631500, 21471234, 34311471, 35904817
- PER2: ExTRI2; PMID 20445056
- STAR (steroidogenic acute regulatory protein): ExTRI2 (2 up, 0 down); PMID 36709824, 32565247, 36320101
- CD151: ExTRI2; PMID 35144091
- ATF3: ExTRI2 (2 up, 1 down); PMID 30220530, 36565919
- CDKN2A (cyclin dependent kinase inhibitor 2A): ExTRI2 (4 up, 2 down); PMID 28797827, 29138277, 33428109, 28804534, 23276696, 21557991
- TRPM6: ExTRI2; PMID 21073857
- CD44: ExTRI2 (2 up, 1 down); PMID 28442344, 24336796, 32110277, 30742932, 27440779, 30954283, 29899840, 33334200
- CYP17A1: ExTRI2; PMID 36320101
- VTCN1 (V-set domain containing T cell activation inhibitor 1): ExTRI2 (2 up, 0 down); PMID 31664539, 18652687, 35278461
- ECM1: ExTRI2 (2 up, 0 down); PMID 36361730, 26267321
- FBLN5: ExTRI2; PMID 21193390
- MAP3K11: ExTRI2; PMID 28479334
- PRKDC: ExTRI2; PMID 26471831
- PDHX: ExTRI2; PMID 35432224
- DNMT3A: ExTRI2; PMID 35226587
- CTTN: ExTRI2; PMID 30634545
- CASP2: ExTRI2; PMID 25151963
- FOSL1: ExTRI2 (2 up, 0 down); PMID 12393186, 27562465, 37415737
- ACHE (acetylcholinesterase (Yt blood group)): ExTRI2 (3 up, 0 down); PMID 26374551
- NR2F1: ExTRI2; PMID 35283481
- C5AR1: ExTRI2; PMID 24814708
- SOX17: ExTRI2; PMID 27528602
- ABCB4: ExTRI2; PMID 28229367
- PTTG1: ExTRI2; PMID 27524416
- CXCL8: ExTRI2 (16 up, 3 down); PMID 28734155, 34936813, 36732757, 29768212, 27658023, 29507104, 30229869, 26535082 and 10 more
- TNFSF10: ExTRI2; PMID 37747052
- NLGN3: ExTRI2; PMID 25913192
- HNRNPF: ExTRI2; PMID 25284964
- PKM: ExTRI2 (27 up, 6 down); PMID 27573422, 28446743, 21325052, 29886375, 33070034, 32393782, 23863156, 35540445 and 16 more
- VRK1: ExTRI2; PMID 36115073
- GFPT1: ExTRI2; PMID 30771196, 25552397
- SLC25A19: ExTRI2 (2 up, 0 down); PMID 36428630, 28223936
- AKT1 (AKT serine/threonine kinase 1): ExTRI2 (111 up, 71 down); PMID 21187044, 30066286, 35381781, 26707081, 27911920, 34619135, 17635750, 21980128 and 210 more
- RAB27B: ExTRI2; PMID 33845096
- ANGPTL4: ExTRI2 (2 up, 0 down); PMID 32208980, 26092770
- PCK2: ExTRI2 (2 up, 0 down); PMID 22457523, 30774442
- IL20RA: ExTRI2; PMID 31426584
- NBR1: ExTRI2; PMID 34728604
- NEK7: ExTRI2; PMID 30945296
- PPP3CA (protein phosphatase 3 catalytic subunit alpha): ExTRI2 (3 up, 1 down); PMID 36776105, 35900603, 22843790, 33145270
- NR4A1: ExTRI2 (2 up, 0 down); PMID 34571009, 36238311
- MTHFD2 (methylenetetrahydrofolate dehydrogenase (NADP+ dependent) 2, methenyltetrahydrofolate cyclohydrolase): ExTRI2; PMID 25713290
- IL16: ExTRI2 (3 up, 0 down); PMID 15322222, 11777993, 16410300
- SLC15A4: ExTRI2; PMID 25238095
- NAP1L1: ExTRI2; PMID 29572888, 30165194
- NBEA: ExTRI2; PMID 30213954
- TRH: ExTRI2; PMID 30010047
- EIF2AK4: ExTRI2; PMID 27994652
- GOLPH3: ExTRI2; PMID 36435842
- ID1: ExTRI2 (4 up, 1 down); PMID 16772532, 18320031, 38183094
- SOX12 (SRY-box transcription factor 12): ExTRI2; PMID 33194042
- STX12: ExTRI2; PMID 24737317
- PRKCB: ExTRI2; PMID 35620059, 26267321
- CCR9: ExTRI2 (2 up, 0 down); PMID 27402696
- MYC: ExTRI2 (27 up, 9 down); PMID 25825864, 30528730, 16107734, 26046375, 30867802, 34016142, 33106374, 18784743 and 35 more
- EIF4EBP1: ExTRI2 (99 up, 18 down); PMID 19225536, 12867426, 17284572, 30894372, 18410586, 28969943, 15886222, 18258606 and 298 more
- PSMB8: ExTRI2; PMID 31313223
- HSPB8: ExTRI2; PMID 29345254
- RRM1: ExTRI2; PMID 28507282
- RPTOR: ExTRI2 (3 up, 1 down); PMID 23311891, 38071684, 29743490, 35642038, 34619135, 26329846, 27991928, 34348681 and 3 more
- SMAD1: ExTRI2 (2 up, 0 down); PMID 33951440, 30876481
- CHRM3: ExTRI2; PMID 35876633
- FADS2: ExTRI2 (5 up, 0 down); PMID 32579932, 25339766
- KLB: ExTRI2; PMID 34094665
- PRLR: ExTRI2; PMID 23775766
- SPHK1: ExTRI2 (5 up, 2 down); PMID 17482291, 21392556, 28615679, 27821815, 32402408
- AFP: ExTRI2 (2 up, 0 down); PMID 25822740
- LGR5: ExTRI2; PMID 26399781, 33951440
- NCAN: ExTRI2; PMID 25446723
- CXCR4: ExTRI2 (16 up, 2 down); PMID 36163180, 19433312, 25815363, 18807177, 19523923, 37477145, 15802268, 18391955 and 9 more
- CHEK2: ExTRI2; PMID 23633493
- ROCK1: ExTRI2 (2 up, 0 down); PMID 17245434
- NOX1: ExTRI2; PMID 23557706
- HOXA1: ExTRI2; PMID 31210292
- HK1: ExTRI2; PMID 30871777
- MUC16: ExTRI2; PMID 31966066
- CYB561: ExTRI2; PMID 37634562
- ABCG2 (ATP binding cassette subfamily G member 2 (JR blood group)): ExTRI2 (3 up, 0 down); PMID 27221310, 30414939, 21965746, 22449574
- HCRT: ExTRI2; PMID 31605778
- CSN2: ExTRI2 (4 up, 1 down); PMID 16772532, 30482199, 16984645, 32167419, 15071091, 22426621
- ALKBH5: ExTRI2; PMID 37325047
- NFIL3: ExTRI2; PMID 33743315
- ARNT: ExTRI2; PMID 11394885
- SOX4: ExTRI2; PMID 26701805
- BMP2: ExTRI2 (4 up, 0 down); PMID 28337879, 20232298, 23760978, 31717974
- GPX4: ExTRI2 (2 up, 0 down); PMID 36906952, 35835748, 37008632
- OGT: ExTRI2 (5 up, 0 down); PMID 25636967, 33215629, 29524020, 24858682
- FXN: ExTRI2; PMID 23039828, 29325032
- GCK: ExTRI2; PMID 37817130
- YAP1: ExTRI2 (3 up, 2 down); PMID 25288394, 34716294, 27913436, 30154246, 36817783
- ICAM5: ExTRI2; PMID 36428630
- WDR45 (WD repeat domain 45): ExTRI2; PMID 34728604
- ETS1: ExTRI2 (4 up, 0 down); PMID 19091791, 29035829, 31173154, 31322251, 34136678
- UBE2C: ExTRI2 (2 up, 0 down); PMID 26712685, 33396624
- CASP3 (caspase 3): ExTRI2 (11 up, 10 down); PMID 25641147, 34016142, 28214828, 27392709, 31025371, 23626014, 23705975, 30526568 and 16 more
- CDKN2B: ExTRI2; PMID 29138277, 18652687, 30568499
- OTUD4: ExTRI2; PMID 26497956
- ERN1: ExTRI2; PMID 31086333, 29184100, 29674750
- TP53: ExTRI2 (18 up, 11 down); PMID 23678040, 24205274, 26225749, 14560963, 28797827, 22078465, 19001857, 23640975 and 23 more
- KRT17: ExTRI2; PMID 33149756
- MSX1 (msh homeobox 1): ExTRI2 (3 up, 0 down); PMID 30216582, 35308329
- PRM1: ExTRI2; PMID 36593375
- DGKH: ExTRI2; PMID 32791090
- TXNRD1: ExTRI2; PMID 36319631
- EGFR: ExTRI2 (9 up, 6 down); PMID 31947591, 21980128, 30243568, 31648182, 21774103, 25520866, 17047074, 28711525 and 8 more
- UCP2: ExTRI2; PMID 26666173
- PCNA: ExTRI2 (13 up, 1 down); PMID 19266163, 23298485, 14559232, 15028555, 32705239, 20131403, 35437691, 36683349 and 6 more
- MEF2C: ExTRI2; PMID 26041412
- MMP10: ExTRI2 (2 up, 0 down); PMID 31166625
- SELENBP1: ExTRI2; PMID 30469030
- PTK2: ExTRI2 (5 up, 0 down); PMID 19340459, 27573547, 36284748, 17496330, 19523923, 22320676
- PFN2: ExTRI2; PMID 32139584
- GNA11: ExTRI2; PMID 28188128
- CBS: ExTRI2; PMID 21829469
- RPL32: ExTRI2; PMID 17955327
- EPHB1: ExTRI2; PMID 23639626
- ATF4: ExTRI2 (6 up, 1 down); PMID 24587347, 32283529, 30217442, 23916134, 36879117, 32668192
- SIRT1 (sirtuin 1): ExTRI2 (6 up, 3 down); PMID 21471201, 32057805, 34648253, 33507132, 34475980, 26208454, 24025686, 34711685 and 3 more
- CEBPA: ExTRI2 (6 up, 1 down); PMID 23740969, 37184367, 31121128, 26397153, 25945786, 36711859, 35246496, 37686768
- CXCL11: ExTRI2; PMID 29768212
- IL6R: ExTRI2 (5 up, 1 down); PMID 30988378, 24047696, 30965356
- RSAD2: ExTRI2 (2 up, 0 down); PMID 36227691, 36519538
- RCC1: ExTRI2; PMID 34356619
- HEATR1: ExTRI2; PMID 37247644
- LIPE: ExTRI2; PMID 34727637
- LXN: ExTRI2; PMID 35210404
- TRIB3: ExTRI2 (2 up, 0 down); PMID 25713290, 29939784
- E2F1: ExTRI2 (3 up, 0 down); PMID 37926864, 22336586, 31920336
- SPP1: ExTRI2 (3 up, 0 down); PMID 28656223, 36206719, 28013293
- IFNA1 (interferon alpha 1): ExTRI2 (5 up, 0 down); PMID 32835132, 32160289, 21246041
- AQP1: ExTRI2; PMID 32900356
- BIRC5: ExTRI2 (5 up, 1 down); PMID 24695557, 18719335, 25808836, 38203186
- EZH2: ExTRI2 (3 up, 2 down); PMID 33304896, 36930428, 32395334, 25505847, 32366675, 36406327, 33194612, 30578411
- FBN1: ExTRI2; PMID 17200203
- DEFB4A (defensin beta 4A): ExTRI2 (2 up, 0 down); PMID 35497743
- TREM2: ExTRI2 (7 up, 0 down); PMID 35672148, 33308094, 38110648
- IL6: ExTRI2 (26 up, 15 down); PMID 30753671, 32201525, 31203721, 30184535, 33272162, 32150944, 34936813, 31141496 and 35 more
- G6PD: ExTRI2 (2 up, 0 down); PMID 35248829, 24861463
- MAP2: ExTRI2 (2 up, 0 down); PMID 28395287, 16651266
- CALCA (calcitonin related polypeptide alpha): ExTRI2 (4 up, 0 down); PMID 29996117, 28123821, 25999915, 33352285
- KHSRP: ExTRI2; PMID 31280269
- CDH5: ExTRI2 (3 up, 0 down); PMID 18990449, 30503342
- TRIM21: ExTRI2; PMID 37393840
- LDHA: ExTRI2 (6 up, 0 down); PMID 30138330, 36157928, 26251974, 28243322
- BACE1 (beta-secretase 1): ExTRI2 (3 up, 0 down); PMID 28659580, 25854934
- AKT1S1: ExTRI2 (3 up, 0 down); PMID 21886838, 21750219, 31078602, 27342398
- CTH: ExTRI2; PMID 31662455
- FSCN1: ExTRI2; PMID 23899558, 30634545
- CA4: ExTRI2; PMID 33743315
- PARP2 (poly(ADP-ribose) polymerase 2): ExTRI2 (2 up, 0 down); PMID 29236322, 33253500, 30541899
- PLD1: ExTRI2; PMID 18550814, 28479334
- MMP3: ExTRI2 (2 up, 1 down); PMID 26884863, 30378305, 25135429
- CDK4: ExTRI2 (7 up, 2 down); PMID 25825864, 34016142, 36288207, 36683349, 15028555, 28905990, 28978144, 14559232 and 4 more
- TSC22D1: ExTRI2; PMID 26847587
- PAK1: ExTRI2 (4 up, 0 down); PMID 28186966, 25569743, 26121028, 17255101
- CASP8 (caspase 8): ExTRI2; PMID 22449440
- MBP: ExTRI2 (4 up, 2 down); PMID 28822061, 35220433, 32774416, 37817523, 28250148, 32139584, 25060812, 19439614
- TAS2R63P: ExTRI2 (7 up, 2 down); PMID 34789562, 26569621, 19240722, 20851953, 22037923, 20395440, 37060526, 25163725 and 9 more
- ACTA1: ExTRI2 (5 up, 1 down); PMID 17437482, 29270715, 30640966, 37256780, 30308704, 34838997, 27075467
- MIR212: ExTRI2 (2 up, 0 down); PMID 30021100
- OTUB2: ExTRI2; PMID 37334762
- CENPM: ExTRI2 (2 up, 0 down); PMID 35130633, 32705259
- PDGFRA: ExTRI2 (2 up, 1 down); PMID 25392303, 24190966, 36265306
- PRAP1: ExTRI2; PMID 29477471
- SLC38A7: ExTRI2; PMID 25242764
- JAG1: ExTRI2 (2 up, 2 down); PMID 25179535, 26971877, 35992379
- RPS6KA5: ExTRI2; PMID 27196759
- HOXB4: ExTRI2; PMID 24143385
- IRF7: ExTRI2 (3 up, 0 down); PMID 35861517, 18924132
- IMPDH2: ExTRI2; PMID 30154209
- NOS3: ExTRI2 (5 up, 2 down); PMID 35869262, 33832413, 29314656, 34206393, 33184378, 33888602, 35662099
- ATF2: ExTRI2; PMID 29898430
- STAT1: ExTRI2 (3 up, 0 down); PMID 22399302, 31904843, 28011640, 33194019
- GLUD1: ExTRI2 (2 up, 0 down); PMID 35019690, 26045471
- RRAGA: ExTRI2 (2 up, 0 down); PMID 29572540, 34395258
- AHR: ExTRI2 (2 up, 0 down); PMID 27067005, 32901017
- VEGFC: ExTRI2 (7 up, 0 down); PMID 17425689, 33128283, 24989178, 31354297, 25884175, 28627412
- COL4A1: ExTRI2; PMID 35532293
- TJP1: ExTRI2 (4 up, 0 down); PMID 28193579, 36769107, 27823626, 28903184
- TNF: ExTRI2 (25 up, 11 down); PMID 24116273, 22351078, 32945426, 27256566, 27467530, 32201525, 11132130, 28214828 and 21 more
- BMAL1: ExTRI2 (5 up, 1 down); PMID 27285754, 29750810, 37169147, 28746872
- HMOX1: ExTRI2 (7 up, 2 down); PMID 19797172, 28487965, 34194603, 27185786, 25091623, 29152091, 12591764, 19420259 and 3 more
- ODC1: ExTRI2 (2 up, 0 down); PMID 27226312, 17510413
- MAPT: ExTRI2 (8 up, 4 down); PMID 19648118, 23425014, 32200384, 30243986, 36189589, 30362531, 26763232, 29398519 and 7 more
- IGF2BP1: ExTRI2 (2 up, 0 down); PMID 32918374
- BAG4: ExTRI2; PMID 28042875
- SLC7A11: ExTRI2 (11 up, 0 down); PMID 33285240, 30760873, 36906952, 34883284, 36856826, 36799163, 32265299, 37008632 and 2 more
- FN1: ExTRI2 (7 up, 2 down); PMID 20615404, 17437482, 20677223, 22904348, 23364979, 30640966, 17600315, 25909163 and 2 more
- SLC9A3: ExTRI2 (3 up, 0 down); PMID 36430934, 25836987
- DDIT3: ExTRI2 (8 up, 4 down); PMID 12907753, 10260017, 30459598, 25428129, 11145585, 19934253, 30488423, 24009772 and 3 more
- SREBF1: ExTRI2 (28 up, 6 down); PMID 20847591, 27181382, 23827786, 36960852, 23563259, 32605105, 33229547, 29743930 and 32 more
- GCLC: ExTRI2 (4 up, 0 down); PMID 17109620, 19463904, 15169830
- BICD1 (BICD cargo adaptor 1): ExTRI2; PMID 31383843
- SERPINB1: ExTRI2; PMID 32717567
- SYN1: ExTRI2 (2 up, 0 down); PMID 29085600, 28630404, 35610650, 31913078, 31236807
- DUSP1: ExTRI2; PMID 24126911, 16734759
- SLC22A5: ExTRI2; PMID 27733576
- TRIM22: ExTRI2; PMID 23659673
- CCND1: ExTRI2 (35 up, 14 down); PMID 25825864, 25739982, 10446965, 33008652, 22944293, 27546592, 24991826, 19203829 and 62 more
- OLR1: ExTRI2 (2 up, 0 down); PMID 26752047, 22863784
- VEGFA: ExTRI2 (146 up, 18 down); PMID 35117029, 27997905, 16075055, 30195568, 31274018, 22178140, 26092770, 20157617 and 154 more
- ENPP3: ExTRI2; PMID 22350221
- POU2F2: ExTRI2; PMID 21114628
- INS: ExTRI2 (7 up, 0 down); PMID 37986062, 37817130, 26845041, 30871106, 28507564, 22645144, 29925687, 32693054
- EPHB4: ExTRI2; PMID 22684558
- XBP1: ExTRI2 (2 up, 1 down); PMID 29499909, 31086333, 27525855
- ME1: ExTRI2; PMID 36840630
- IRS2: ExTRI2 (2 up, 1 down); PMID 21962509, 21098738, 21325637
- HSPA5: ExTRI2 (12 up, 3 down); PMID 24587347, 25403445, 32805346, 34935899, 25428129, 27493704, 30431062
- TRIM44 (TRIM family member 44): ExTRI2; PMID 31849481
- NOX4: ExTRI2 (3 up, 0 down); PMID 26565025, 23557706, 33335853, 32356935, 35813614
- MMP13: ExTRI2 (5 up, 3 down); PMID 26884863, 26247939, 31141496, 21959927, 27696794
- GCG: ExTRI2 (10 up, 2 down); PMID 26037201, 26279396, 31426028, 30871106, 30954547
- ITGB2: ExTRI2; PMID 36284748
- OTUB1: ExTRI2; PMID 19414743, 28114324
- PIH1D1: GOA
- ENTPD1: ExTRI2 (3 up, 0 down); PMID 28680754, 32319705
- CCL4: ExTRI2; PMID 38180616
- S1PR2: ExTRI2; PMID 36631680
- CXCL12: ExTRI2 (6 up, 0 down); PMID 32386617, 27066828, 23561805, 37029408, 18351386, 31186083
- IL2: ExTRI2 (2 up, 0 down); PMID 24935341, 29329391
- LARS1: ExTRI2; PMID 34395258
- HSPA4: ExTRI2 (3 up, 1 down); PMID 27379204, 24554781, 34051214, 27224913
- CXCL16: ExTRI2 (2 up, 0 down); PMID 30804103, 32722876
- ESRRA: ExTRI2 (2 up, 1 down); PMID 37190810, 23562079, 27402251
- IL18: ExTRI2 (2 up, 0 down); PMID 36497194, 22050194, 30557824
- PRL: ExTRI2 (3 up, 1 down); PMID 31838975, 26297046, 30624667
- CSNK1A1: ExTRI2 (2 up, 0 down); PMID 37149115, 25798617
- THBD: ExTRI2 (2 up, 0 down); PMID 19091791
- PRKCG: ExTRI2 (2 up, 0 down); PMID 27296621
- S1PR1: ExTRI2; PMID 36410428
- FLCN: ExTRI2, GOA; PMID 19695222, 17028174
- EIF2AK3: ExTRI2 (2 up, 1 down); PMID 26518767, 21119656, 28423496
- NEU2: ExTRI2; PMID 16869890
- KIF1B: ExTRI2; PMID 32139584
- GLUL: ExTRI2 (2 up, 0 down); PMID 15591158, 10497184
- SCNN1A: ExTRI2 (2 up, 0 down); PMID 35058797, 17556672, 30993706
- GGH: ExTRI2 (2 up, 0 down); PMID 32839401, 26297046
- GPX1: ExTRI2; PMID 31378917
- LRP2: ExTRI2; PMID 24953654
- VKORC1: ExTRI2; PMID 30306378
- CDK2: ExTRI2 (2 up, 0 down); PMID 25825864, 28905990, 30029874, 19016696
- HOXA10: ExTRI2; PMID 35987076
- FRS2: ExTRI2; PMID 37264620
- CXCL9: ExTRI2; PMID 36284313, 31550444
- LDHB: ExTRI2 (3 up, 0 down); PMID 25284964, 21199794
- FANCD2: ExTRI2 (4 up, 2 down); PMID 24728800, 28314268, 23633493, 37926864, 24787670
- SCML4: ExTRI2 (2 up, 0 down); PMID 37828860, 37610617
- MAPK10: ExTRI2; PMID 30783448
- GRK5: ExTRI2; PMID 34605609
- PFKFB3: ExTRI2 (4 up, 0 down); PMID 19645723, 28082200, 32051533
- KCNB1: ExTRI2; PMID 24597762
- MIR107: ExTRI2; PMID 34368895, 30402851
- RPS6KB1 (ribosomal protein S6 kinase B1): ExTRI2 (216 up, 28 down); PMID 11967149, 21533543, 25641147, 27911920, 25423127, 19877273, 24332215, 15886222 and 502 more
- LETMD1: ExTRI2 (4 up, 0 down); PMID 20423485
- ASNS: ExTRI2 (3 up, 0 down); PMID 25713290, 27764698, 33822775
- UPK3A: ExTRI2; PMID 28665070
- PGP: ExTRI2 (2 up, 1 down); PMID 35047507, 24920069, 30349304, 35399709
- RORC: ExTRI2; PMID 27067005
- TNFRSF9: ExTRI2 (2 up, 0 down); PMID 31058559
- HDAC6: ExTRI2 (5 up, 0 down); PMID 32833118, 28987947, 33547375
- TNFAIP8: ExTRI2 (2 up, 0 down); PMID 36602393, 24444419
- CEACAM1: ExTRI2; PMID 31072323
- MYH6: ExTRI2; PMID 25139234
- RAC1: ExTRI2 (4 up, 3 down); PMID 19107873, 21757621, 30005970, 32568828, 24066152, 21318349, 22714420, 23985719 and 2 more
- FOXK1 (forkhead box K1): ExTRI2; PMID 25402684
- ALDOA: ExTRI2; PMID 32985258

Repressed targets (391):
- ABAT: ExTRI2; PMID 36163180
- ABCA1: ExTRI2 (0 up, 6 down); PMID 22015781, 19180880, 28580927, 31915322, 27343431, 31101336, 32155954
- ABCC1: ExTRI2 (3 up, 3 down); PMID 18702307, 22094098, 24920069, 29075060, 30349304
- ABCD1: ExTRI2 (1 up, 1 down); PMID 38037454, 25549970
- ABCD2: ExTRI2; PMID 25549970
- ABCG1: ExTRI2; PMID 31101336
- ABL1: ExTRI2 (0 up, 2 down); PMID 33251904, 19643477
- ACOD1: ExTRI2; PMID 23429704, 35864952
- ACTA2: ExTRI2 (1 up, 1 down); PMID 30146725, 35624154, 32408765
- ACTN4: ExTRI2; PMID 36442763
- ADAMTS5: ExTRI2 (1 up, 1 down); PMID 28665070, 27696794
- ADH1A: ExTRI2 (0 up, 2 down); PMID 31637215
- ADIPOQ: ExTRI2; PMID 37124481, 34435062, 19013287
- ADRA2A: ExTRI2 (0 up, 2 down); PMID 22645144
- AGRP: ExTRI2 (1 up, 5 down); PMID 34371009, 17374702, 23056530, 22294347
- AIM2: ExTRI2; PMID 30873702
- AKT2 (AKT serine/threonine kinase 2): ExTRI2 (0 up, 2 down); PMID 31375748, 26227219, 22402744, 23588885, 32157856, 23863156
- ALDH2: ExTRI2 (0 up, 3 down); PMID 30338817, 31637215
- ALK: ExTRI2; PMID 36585857
- ALPI: ExTRI2; PMID 25692408
- AMBRA1: ExTRI2; PMID 25438055, 23524951, 25803737
- ANXA1: ExTRI2; PMID 20133820, 36786694
- ANXA2: ExTRI2; PMID 32841734, 38184503
- ANXA3: ExTRI2 (1 up, 2 down); PMID 29693276, 34289164, 30228064, 35281931, 36527650, 37874145, 27320472
- ANXA6: ExTRI2 (1 up, 1 down); PMID 32373608, 18243528, 25081544, 22932872, 9873051
- APELA: ExTRI2; PMID 31546152
- APOA1: ExTRI2; PMID 28580927
- APOB: ExTRI2; PMID 17698027
- ARG1: ExTRI2 (1 up, 2 down); PMID 28333137, 33743315, 29216605
- ARG2: ExTRI2; PMID 29216605
- ARL4C: ExTRI2 (1 up, 1 down); PMID 30357833
- ATG12: ExTRI2 (0 up, 2 down); PMID 30228064, 24556681
- ATG13: ExTRI2 (1 up, 3 down); PMID 35957534, 20537536, 30036188, 19225151, 31611767
- ATG3: ExTRI2 (1 up, 3 down); PMID 31332166, 30310136, 34765012, 29966607
- ATG7: ExTRI2 (5 up, 6 down); PMID 35957534, 31332166, 32839187, 30310136, 28408137, 33846806, 30840871, 36773079 and 5 more
- ATIC: ExTRI2; PMID 29246230
- ATM: ExTRI2 (3 up, 4 down); PMID 29284117, 23633493, 23818585, 31921190
- ATP6V0D2: ExTRI2; PMID 26687947, 24273170
- ATP7A: ExTRI2; PMID 28665070
- ATXN2: ExTRI2; PMID 27240544
- AURKA: ExTRI2; PMID 26124292, 34002003, 23383195
- BACH2: ExTRI2; PMID 28993481, 26620562
- BAG1: ExTRI2; PMID 30747221
- BBC3 (BCL2 binding component 3): ExTRI2 (3 up, 4 down); PMID 29374168, 14559816, 23996484, 16127150
- BCL2A1: ExTRI2 (1 up, 1 down); PMID 21471201
- BCL2L1 (BCL2 like 1): ExTRI2 (0 up, 3 down); PMID 27379204, 20080789, 29603367, 20535152, 28905990, 19810100
- BCL2L11: ExTRI2 (3 up, 10 down); PMID 23705975, 28990465, 34220329, 26080839, 15545269, 29208365, 27805296, 23475782 and 6 more
- BCL6: ExTRI2; PMID 29397826, 29487385
- BECN1: ExTRI2 (10 up, 30 down); PMID 35957534, 25896938, 30280766, 31534497, 27916727, 32231197, 19520853, 28930963 and 39 more
- BEX2: ExTRI2 (1 up, 1 down); PMID 26296882
- BGLAP: ExTRI2 (2 up, 2 down); PMID 22952236, 30421162, 31586901
- BICC1: ExTRI2; PMID 30291938
- BIRC6: ExTRI2; PMID 22553342
- BNIP3 (BCL2 interacting protein 3): ExTRI2 (3 up, 5 down); PMID 23395931, 20368736, 35605642, 23291726, 18781596, 35729481, 31607209
- BRAF: ExTRI2; PMID 34122635
- BTG1: ExTRI2 (1 up, 1 down); PMID 26396236, 27188441
- CASP1 (caspase 1): ExTRI2 (1 up, 4 down); PMID 19553685, 33467535, 18924132, 36594089, 30873702
- CASP9: ExTRI2 (0 up, 2 down); PMID 23705975, 35582102, 22451662
- CAT: ExTRI2 (1 up, 3 down); PMID 24630930, 28804534, 31378917, 23678040
- CCL8: ExTRI2 (1 up, 1 down); PMID 37884960, 31922885
- CCNG2: ExTRI2 (0 up, 2 down); PMID 27753529, 18025271
- CCR7 (C-C motif chemokine receptor 7): ExTRI2 (1 up, 1 down); PMID 18391955, 20488790, 31396219
- CD2AP: ExTRI2; PMID 36442763, 38090111, 32764959
- CD80: ExTRI2; PMID 23968562
- CD8A (CD8 subunit alpha): ExTRI2; PMID 31396219, 37821622
- CDC25A: ExTRI2 (1 up, 1 down); PMID 25397735, 15028555
- CDC25B: ExTRI2; PMID 24383842
- CDH1: ExTRI2 (2 up, 17 down); PMID 24461517, 22922215, 31142514, 15371835, 31947591, 23554977, 24936148, 3866298 and 9 more
- CDH2: ExTRI2 (3 up, 3 down); PMID 26154142, 28213972, 33982789, 32922037, 36593659, 34093819, 30607788, 21720156 and 1 more
- CDK1: ExTRI2 (1 up, 4 down); PMID 21287681, 33797919, 28461508, 34916946
- CDKN1B: ExTRI2 (3 up, 8 down); PMID 25349217, 27638620, 20935455, 23532775, 18784743, 27258250, 12030785, 18790727 and 3 more
- CEBPB: ExTRI2 (1 up, 2 down); PMID 22662254, 31121128, 25277143, 36513282, 19440205, 20015877
- CEBPG: ExTRI2; PMID 29733382
- CEMIP: ExTRI2; PMID 37668818
- CFTR (CF transmembrane conductance regulator): ExTRI2; PMID 28794469
- CKAP2L: ExTRI2 (1 up, 1 down); PMID 35065924
- CMPK1: ExTRI2; PMID 23099802
- COL11A2: ExTRI2; PMID 28905990
- CRMP1: ExTRI2; PMID 27599716
- CSTB: ExTRI2 (1 up, 1 down); PMID 38187282, 38067160
- CTSB: ExTRI2; PMID 24556681
- CTSG: ExTRI2; PMID 37151875
- CTSV: ExTRI2; PMID 34177609
- CXCR6 (C-X-C motif chemokine receptor 6): ExTRI2; PMID 29951132
- CYP2E1: ExTRI2 (0 up, 2 down); PMID 15980059, 23920219
- CYP7A1: ExTRI2; PMID 36889164
- DAP: ExTRI2; PMID 20537536, 20818178
- DAPK2: ExTRI2; PMID 33393503
- DCN: ExTRI2 (0 up, 2 down); PMID 26344480, 33924197
- DCTN6: ExTRI2 (6 up, 11 down); PMID 18784743, 29948578, 30323973, 27600020, 23532775, 27258250, 26500453, 16899133 and 9 more
- DDIT4: ExTRI2 (6 up, 27 down); PMID 21540236, 19996311, 20237300, 23741059, 30737086, 36681687, 28968688, 29707520 and 26 more
- DDIT4L: ExTRI2; PMID 30446641
- DDT: ExTRI2 (1 up, 2 down); PMID 28445821
- DDX5: ExTRI2; PMID 28557706
- DEPTOR: ExTRI2 (1 up, 11 down); PMID 24969890, 26896556, 30387804, 25843797, 21599581, 23974095, 34348681, 26408078 and 4 more
- DHX33: ExTRI2; PMID 30552990
- DHX9: ExTRI2; PMID 34512155
- DIO1: ExTRI2; PMID 36585857
- DIO3: ExTRI2 (0 up, 2 down); PMID 32449699
- DNMT1: ExTRI2 (3 up, 6 down); PMID 30229399, 31323191, 29118325, 36430934, 37088830, 35765066
- DUOXA2: ExTRI2; PMID 36585857
- DVL3: ExTRI2 (1 up, 1 down); PMID 23301094
- DYRK1B: ExTRI2 (1 up, 3 down); PMID 24590896, 25061503
- EDC3: ExTRI2; PMID 27493704

Regulator: MTOR (mechanistic target of rapamycin kinase)
